SRIF-14
Type: peptide

Targets:
1. SST1 receptor [SSTR1] (agonist, full agonist; pKi 8.6-9.5; human; PMID 9784130, 8769372, 9650799, 10598788, 9600011, 15333679, 7988476, 11520208, 9724791)
2. SST1 receptor [Sstr1] (agonist, full agonist; pIC50 8.4; rat; PMID 9166718)
3. SST2 receptor [Sstr2] (agonist; pEC50 9.0-9.1; rat; PMID 15855408)
4. SST2 receptor [Sstr2] (agonist, full agonist; pKi 8.8-9.6; mouse; PMID 9600011)
5. SST2 receptor [Sstr2] (agonist, full agonist; pKi 8.8; rat; PMID 9600011)
6. SST2 receptor [SSTR2] (agonist, full agonist; pKi 8.9-10.5; human; PMID 9784130, 8769372, 9650799, 10598788, 15333679, 7988476, 11520208, 9724791, 9652348)
7. SST3 receptor [Sstr3] (agonist, full agonist; pIC50 10.1; mouse; PMID 8100350)
8. SST3 receptor [SSTR3] (agonist, full agonist; pKi 8.7-10.0; human; PMID 9784130, 8769372, 9650799, 10598788, 15333679, 7988476, 11520208, 9724791, 8097479)
9. SST3 receptor [Sstr3] (agonist, full agonist; pKi 8.9; rat; PMID 9600011)
10. SST4 receptor [Sstr4] (agonist, full agonist; pIC50 8.2; rat; PMID 9166718)
11. SST4 receptor [SSTR4] (agonist, full agonist; pKi 8.4-9.3; human; PMID 9784130, 8769372, 9650799, 10598788, 9600011, 15333679, 7988476, 11520208, 9724791)
12. SST5 receptor [SSTR5] (agonist, full agonist; pKi 8.4-9.9; human; PMID 9784130, 8769372, 9650799, 10598788, 9600011, 15333679, 7988476, 11520208, 9724791, 9652348)
13. SST5 receptor [Sstr5] (agonist, full agonist; pKi 7.7-9.1; mouse; PMID 10818261)
14. SST5 receptor [Sstr5] (agonist, full agonist; pKi 8.4; rat; PMID 9600011)